MNXR184344: reaction in the MetaNetX namespace

Reaction: ambiguine K + CO2 + succinate + H2O = ambiguine L + 2-oxoglutarate + H(+) + O2 + chloride
Mass and charge balanced.

The same reaction in each source database:
- ModelSEED rxn41974: O2 + 2-Oxoglutarate + H+ + Cl- + ambiguine L = H2O + CO2 + Succinate + ambiguine K
